Linoleic acid metabolism (SABIO-RK pathway)
Class: Lipid Metabolism

1. O2 + Linoleate + Reduced acceptor <-> H2O + Acceptor + Crepenynate
2. O2 + Linoleate + Reduced acceptor <-> 2 H2O + gamma-Linolenic acid + Acceptor
3. NAD+ + 13(S)-HODE <-> NADH + H+ + 13-OxoODE
4. H2O + Phosphatidylcholine <-> Linoleate + 1-Acyl-sn-glycero-3-phosphocholine
5. O2 + Linoleate <-> (9Z,11E)-(13S)-13-Hydroperoxyoctadeca-9,11-dienoate
   linoleate 13S-lipoxygenase (EC 1.13.11.12): Glycine max LOX1.1 (P08170)
   arachidonate 15-lipoxygenase (EC 1.13.11.33): Homo sapiens ALOX15B (O15296), ALOX15 (P16050)
   arachidonate 12-lipoxygenase (EC 1.13.11.31): Homo sapiens
   inhibitors (-): 11-Thialinoleic acid; 14-Thialinoleic acid; 2,6-Di-t-butyl-4-methylphenol; Arachidonate; Hydrohalisulfate 1; Nordihydroguaiaretic acid; Octyl gallate
6. Linoleate <-> 9-cis,11-trans-Octadecadienoate
   linoleate isomerase (EC 5.2.1.5): uncultured rumen bacterium
7. O2 + Linoleate <-> (9Z,12Z)-(11S)-11-Hydroperoxyoctadeca-9,12-dienoate
   linoleate 11-lipoxygenase (EC 1.13.11.45): Gaeumannomyces graminis
8. H+ + NADPH + O2 + Linoleate <-> H2O + NADP+ + 9(10)-EpOME
9. H+ + NADPH + O2 + Linoleate <-> H2O + NADP+ + 12(13)-EpOME
10. O2 + Linoleate <-> 9(S)-HPODE
11. O2 + Linoleate <-> 8(R)-HPODE
   linoleate 8R-lipoxygenase (EC 1.13.11.60): Gaeumannomyces graminis
12. H2O + 9(10)-EpOME <-> 9,10-DHOME
   soluble epoxide hydrolase (EC 3.3.2.10): Caenorhabditis elegans ceeh-1 (G5EBI4), ceeh-2 (G5EDL5); Homo sapiens EPHX1 (P07099), EPHX2 (P34913), EPHX3 (Q9H6B9)
13. H2O + 12(13)-EpOME <-> 12,13-DHOME
   soluble epoxide hydrolase (EC 3.3.2.10): Caenorhabditis elegans ceeh-1 (G5EBI4), ceeh-2 (G5EDL5)
14. 8(R)-HPODE <-> (9Z,12Z)-(7S,8S)-Dihydroxyoctadeca-9,12-dienoate